L-tryptophan biosynthesis in Beijerinckia indica subsp. indica (strain ATCC 9039 / DSM 1715 / NCIMB 8712)

Class: Amino-acid biosynthesis

Sub-pathway: L-tryptophan from chorismate
Step 2 of 5: Anthranilate phosphoribosyltransferase, gene trpD (Bind_1444), UniProt B2IKP4, EC 2.4.2.18
  N-(5-phospho-beta-D-ribosyl)anthranilate + diphosphate = 5-phospho-alpha-D-ribose 1-diphosphate + anthranilate [RHEA:11768]
  Cofactors: Mg(2+)
  Function: Catalyzes the transfer of the phosphoribosyl group of 5-phosphorylribose-1-pyrophosphate (PRPP) to anthranilate to yield N-(5'-phosphoribosyl)-anthranilate (PRA).
  Evidence for the pathway: by sequence model
Step 3 of 5: N-(5'-phosphoribosyl)anthranilate isomerase, gene trpF (Bind_2926), UniProt B2IKV4, EC 5.3.1.24
  N-(5-phospho-beta-D-ribosyl)anthranilate = 1-(2-carboxyphenylamino)-1-deoxy-D-ribulose 5-phosphate [RHEA:21540]
  Evidence for the pathway: by sequence model
Step 4 of 5: Indole-3-glycerol phosphate synthase, gene trpC (Bind_1416), UniProt B2IKL7, EC 4.1.1.48
  1-(2-carboxyphenylamino)-1-deoxy-D-ribulose 5-phosphate + H(+) = (1S,2R)-1-C-(indol-3-yl)glycerol 3-phosphate + CO2 + H2O [RHEA:23476]
  Evidence for the pathway: by sequence model
Step 5 of 5: Tryptophan synthase alpha chain, gene trpA (Bind_1988), UniProt B2IF46, EC 4.2.1.20
  (1S,2R)-1-C-(indol-3-yl)glycerol 3-phosphate + L-serine = D-glyceraldehyde 3-phosphate + L-tryptophan + H2O [RHEA:10532]
  Function: The alpha subunit is responsible for the aldol cleavage of indoleglycerol phosphate to indole and glyceraldehyde 3-phosphate.
  Evidence for the pathway: by sequence model
Step 5 of 5: Tryptophan synthase beta chain, gene trpB (Bind_1990), UniProt B2IF48, EC 4.2.1.20
  (1S,2R)-1-C-(indol-3-yl)glycerol 3-phosphate + L-serine = D-glyceraldehyde 3-phosphate + L-tryptophan + H2O [RHEA:10532]
  Cofactors: pyridoxal 5'-phosphate
  Evidence for the pathway: by sequence model
